Target: RAP1GAP2
Organism: Homo sapiens
Identifier: Q684P5
Protein name: Rap1 GTPase-activating protein 2

Regulation collected from pathway and interaction resources:
PRKG1 (cGMP-dependent protein kinase 1) acts on RAP1GAP2 [PhosphoSite, RLIMS-P, Reactome, Sparser, iPTMnet; PMID 15632203, 18039662]
Signalling regulators without a cited paper, each acts on RAP1GAP2: PRKACA [PhosphoSite, Reactome]
AR (Androgen receptor) regulates transcription of RAP1GAP2 [HTRIdb; PMID 20610535]
Phosphorylation at Ser7 by PRKG1 [PhosphoSite, RLIMS-P, Reactome, Sparser; PMID 15632203]; PRKACA [PhosphoSite, Reactome]
Binding partners, no direction known: YWHAE [SPIKE; PMID 20936779]; YWHAZ [SPIKE; PMID 20936779]

Intercellular roles and location: intracellular